# 1,4-beta-D-xylan synthase
EC 2.4.2.24
Class: Transferases > Glycosyltransferases > Pentosyltransferases
Systematic name: UDP-D-xylose:(1->4)-beta-D-xylan 4-beta-D-xylosyltransferase
Also called: uridine diphosphoxylose-1,4-beta-xylan xylosyltransferase; 1,4-beta-xylan synthase; xylan synthase; xylan synthetase; UDP-D-xylose:1,4-beta-D-xylan 4-beta-D-xylosyltransferase

## Reaction
UDP-D-xylose + [(1->4)-beta-D-xylan]n = UDP + [(1->4)-beta-D-xylan]n+1

## Reactions in KEGG
UDP-D-xylose + 1,4-beta-D-Xylan <=> UDP + 1,4-beta-D-Xylan (R03928)
Xylan(n) + UDP-D-xylose <=> Xylan(n+1) + UDP (R06083)

## Substrates
UDP-D-xylose; [(1->4)-beta-D-xylan]n

## Products
UDP; [(1->4)-beta-D-xylan]n+1

## Pathways
Amino sugar and nucleotide sugar metabolism (map00520)
Metabolic pathways (map01100)

## Orthologs
1,4-beta-D-xylan synthase (K00770): Arabidopsis CSLD5

## History
EC 2.4.2.24 created 1972 as EC 2.4.1.72, transferred 1976 to EC 2.4.2.24

## References
Bailey RW and Hassid WZ. XYLAN SYNTHESIS FROM URIDINE-DIPHOSPHATE-D-XYLOSE BY PARTICULATE PREPARATIONS FROM IMMATURE CORNCOBS. Proc Natl Acad Sci U S A 56:1586-1593 (1966) PMID:16591393
